# ESR2-Mediator complex

Organism: Homo sapiens
Source: CORUM
Cell line: HeLa nuclear cell extract
Purification: far western blotting; pull down
Reference: PMID 11867769

The TRAP/Mediator coactivator complex interacts directly with estrogen receptors alpha and beta through the TRAP220 subunit and directly enhances estrogen receptor function in vitro. All TRAP/Mediator components examined (with exception of TRAP150) were found to associate with ERalpha and ERbeta LBDs (C-terminal ligand binding domains) in an E2-dependent manner. The assays also show ligand-dependent interactions of SRC-1 and p300 with ER LBDs. These interactions are stronger for ERalpha than for ERbeta. No interactions of general transcription factors TFIIE (IIEalpha) and TFIIF (RAP30) were observed. Gene name synonyms are MED7/CRSP33.

Subunits (18):
- CCNC (cyclin C): Cyclin-C
- CDK8 (cyclin dependent kinase 8): Cyclin-dependent kinase 8
- EP300 (EP300 lysine acetyltransferase): Histone acetyltransferase p300
- ESR2 (estrogen receptor 2): Estrogen receptor beta
- MED1 (mediator complex subunit 1): Mediator of RNA polymerase II transcription subunit 1
- MED10 (mediator complex subunit 10): Mediator of RNA polymerase II transcription subunit 10
- MED12 (mediator complex subunit 12): Mediator of RNA polymerase II transcription subunit 12
- MED13 (mediator complex subunit 13): Mediator of RNA polymerase II transcription subunit 13
- MED14 (mediator complex subunit 14): Mediator of RNA polymerase II transcription subunit 14
- MED16 (mediator complex subunit 16): Mediator of RNA polymerase II transcription subunit 16
- MED17 (mediator complex subunit 17): Mediator of RNA polymerase II transcription subunit 17
- MED20 (mediator complex subunit 20): Mediator of RNA polymerase II transcription subunit 20
- MED21 (mediator complex subunit 21): Mediator of RNA polymerase II transcription subunit 21
- MED23 (mediator complex subunit 23): Mediator of RNA polymerase II transcription subunit 23
- MED24 (mediator complex subunit 24): Mediator of RNA polymerase II transcription subunit 24
- MED6 (mediator complex subunit 6): Mediator of RNA polymerase II transcription subunit 6
- MED7 (mediator complex subunit 7): Mediator of RNA polymerase II transcription subunit 7
- NCOA1 (nuclear receptor coactivator 1): Nuclear receptor coactivator 1

Synonyms: ESRB-TRAP/Mediator complex
Functions: nucleus; regulation of DNA-templated transcription; mRNA transcription; mediator complex; response to estradiol
Drugs: Using co-immunoprecipitation experiments in HeLa cells, it was shown that estradiol increases the formation of the ESR2-Mediator complex (PMID: 11867769).
